TSPO (translocator protein (18kDa))
Signalling relations curated in SPIKE. Organism: Homo sapiens.

Interacts with: TBCB (IP) [PMID 16713569]